Pathway: riboflavin biosynthesis
Organism: Staphylococcus aureus (strain Newman)

Class: Cofactor biosynthesis

Sub-pathway: riboflavin from 2-hydroxy-3-oxobutyl phosphate and 5-amino-6-(D-ribitylamino)uracil
Step 1 of 2: 6,7-dimethyl-8-ribityllumazine synthase, gene ribH (NWMN_1659), UniProt A6QHU9, EC 2.5.1.78
  (2S)-2-hydroxy-3-oxobutyl phosphate + 5-amino-6-(D-ribitylamino)uracil = 6,7-dimethyl-8-(1-D-ribityl)lumazine + phosphate + 2 H2O + H(+) [RHEA:26152]
  Function: Catalyzes the formation of 6,7-dimethyl-8-ribityllumazine by condensation of 5-amino-6-(D-ribitylamino)uracil with 3,4-dihydroxy-2-butanone 4-phosphate. This is the penultimate step in the biosynthesis of riboflavin.
  Evidence for the pathway: by sequence model
